# ACP4, acyl carrier protein 4 (Arabidopsis thaliana)

Lipid-related gene in the LIPID MAPS Proteome Database (LMP009760). Gene ID 828608. UniProt F4JRT7, Q9SW21.

Synonyms: acyl carrier protein 4; F24A6.4
Summary: encodes an acyl carrier protein predominantly expressed in leaves. Gene expression is upregulated by light.
Function: Carrier of the growing fatty acid chain in fatty acid biosynthesis.
Similarity: Contains 1 acyl carrier domain.
GO process: fatty acid biosynthetic process (IEA)
Domains: Acyl carrier protein (ACP); Acyl carrier protein-like